MNXR199127: fructosyl amine oxidase (glucosone-forming)

Reaction: 2-[(3S,4R,5R)-3,4,5,6-Tetrahydroxy-2-oxohexylidene]amine (MNXM1562534) + H2O (WATER) = D-glucosone (MNXM7244) + Amine (MNXM735856)
Not balanced or not checked.
EC numbers: 1.5.3.25 (fructosyl amine oxidase (glucosone-forming))

The same reaction in each source database:
- KEGG R13025: 2-[(3S,4R,5R)-3,4,5,6-Tetrahydroxy-2-oxohexylidene]amine + H2O <=> D-Glucosone + Amine
